The Sugarcane Mosaic Virus 6K2 Protein (ScMV-6K2) Family (TC 8.A.236)
============================================================

Transporter Classification Database family. Class 8: Accessory Factors Involved in Transport; subclass 8.A: Auxiliary transport proteins. 4 transport systems.

8.A.236.1.1  Sugar cane mosaic virus 6K2 protein of 53 aas and 1 C-terminal TMS. Sugarcane mosaic virus (SCMV), one of the main pathogens causing sugarcane mosaic disease, is widespread in sugarcane (Saccharum spp. hybrid) planting areas and causes heavy yield losses. RESPIRATORY BURST OXIDASE HOMOLOG (RBOH) NADPH oxidases and plasma membrane intrinsic proteins (PIPs) have been associated with the response to SCMV infection. Zhang et al. 2023 demonstrated that SCMV infection upregulates the expression of ScRBOHs and the accumulation of hydrogen peroxide (H2O2), which inhibits SCMV replication. All eight sugarcane PIPs (ScPIPs) interacted with SCMV-encoded protein 6K2, whereby two PIP2s (ScPIP2;1 and ScPIP2;4) were verified as capable of H2O2 transport. SCMV-6K2 interacts with ScPIP2;4 via TMS 5 to interfere with the oligomerization of ScPIP2;4, subsequently impairing ScPIP2;4 transport of H2O2.This is the mechanism adopted by SCMV to employ 6K2 to counteract the host resistance mediated by H2O2 to facilitate virus infection, and it provides potential molecular targets for engineering sugarcane resistance against SCMV.
  Example: The 6K2 protein of sugarcane mosaic virus
  Substrates: protein
  Protein: NP_734138.1 - 6K2 protein - Sugarcane mosaic virus - 1 TMS

8.A.236.1.2  6K2 protein of 53 aas with 1 C-terminal TMS.
  Example: 6K2 protein of Chilli ringspot virus
  Protein: YP_006423990.1 - 6K2 protein - Chilli ringspot virus - 1 TMS

8.A.236.1.3  6K2 protein of 53 aas and 1 TMS.
  Example: 6K2 protein of Donkey orchid virus A
  Protein: YP_007969889.1 - 6K2 - Donkey orchid virus A - 1 TMS

8.A.236.1.4  The 6K2 proteiin of 53 aas and 1 TMSs.
  Example: 6K2 protein of Canna yellow streak virus
  Protein: YP_003208056.1 - 6K2 - Canna yellow streak virus - 1 TMS